Pathway figure: Epigenetic integrator UHRF1: on the road to become a universal biomarker for cancer
Paper: The epigenetic integrator UHRF1: on the road to become a universal biomarker for cancer. Waseem Ashraf, et al. Oncotarget. 2017 Aug 1;8(31):51946-51962. PMC5584303, F2
Possible Homo sapiens genes, matched automatically to the figure's text: E2F1, E2F8, SP1, FOXM1, YY1, UHRF1, USP7

Caption: Different transcription factors like E2F1, E2F8, Sp1, FOXM1, NFκB (indicated in green) enhance while others such as YY1 along with lysine methyl transferase G9a (indicated in red) repress the expression of UHRF1 at transcription level. Many small non-coding microRNAs also decrease UHRF1 expression by destabilizing UHRF1 mRNA through binding to 3’UTR region. UHRF1 protein is degraded by proteosomal pathway after autoubiquitinylation or ubiquitinylation by SCFβ-TrCP E3 ligase. Ubiquitinylated UHRF1 is stabilized in cells by USP7, HSP90 or UPAT lnRNA. Increased transcription factor expression, downregulation of miRNAs and increased levels of stabilizing factors (all indicated in green) result in overexpression of UHRF1.
